chlorproethazine
Equus caballus, Comparative Toxicogenomics Database, MeSH C054028

Chlorproethazine results in decreased activity of protein:
- BCHE (PMID 18656440)
